Ortholog: relaxin 3
KEGG ortholog K22000
Symbol: RLN3

Pathways:
  Neuroactive ligand-receptor interaction (map04080)
  Relaxin signaling pathway (map04926)

Functional classification:
  KEGG Orthology (KO) > Brite Hierarchies > Protein families: signaling and cellular processes > Cytokines and neuropeptides
  Cytokines and neuropeptides > Neuropeptides > GPCR binding

Genes in model organisms:
  Homo sapiens (human): RLN3
  Mus musculus (house mouse): Rln3
  Rattus norvegicus (rat): Rln3
  Danio rerio (zebrafish): rln1, rln3a, rln3b

References:
  Kizawa H et al. Production of recombinant human relaxin 3 in AtT20 cells. Regul Pept 113:79-84 (2003) PMID:12686464
